iCstr1116FB23 (BioModels MODEL2304270004): Methane metabolism
Organism: Corynebacterium striatum
16 reactions and 26 genes.

reaction | equation | compartment | EC | gene rule | PMID
ACKr: Acetate kinase | Acetate + ATP <=> Acetyl phosphate + ADP | default | 2.7.2.1, 2.7.2.15 | I6I73_09255 | -
PTAr: Phosphotransacetylase | Acetyl-CoA + Phosphate <=> Acetyl phosphate + CoA | default | 2.3.1.8 | I6I73_09250 | -
ALDD1: Aldehyde dehydrogenase  formaldehyde  NAD | Formaldehyde + H2O + NAD+ => Formate + 2 H+ + NADH | default | 1.2.1.46 | I6I73_06405 or I6I73_02120 | -
FDH: Formate dehydrogenase | Formate + NAD+ => CO2 + NADH | default | 1.2.1.2 | I6I73_05560 or (I6I73_02900 and I6I73_02905) | -
DHAK: Dihydroxyacetone kinase | ATP + Dihydroxyacetone => ADP + Dihydroxyacetone phosphate + H+ | default | 2.7.1.29 | I6I73_11195 | -
FBA: Fructose-bisphosphate aldolase | D-Fructose 1,6-bisphosphate <=> Dihydroxyacetone phosphate + Glyceraldehyde 3-phosphate | default | 4.1.2.13 | I6I73_09200 | -
HPYRRx: Hydroxypyruvate reductase (NADH) | H+ + Hydroxypyruvate + NADH => (R)-Glycerate + NAD+ | default | 1.1.1.26, 1.1.1.29, 1.1.1.81 | I6I73_10755 | -
GLYCK2: Glycerate kinase | ATP + (R)-Glycerate => D-Glycerate 2-phosphate + ADP + H+ | default | 2.7.1.165, 2.7.1.31 | I6I73_11920 | -
ENO: Enolase | D-Glycerate 2-phosphate <=> H2O + Phosphoenolpyruvate | default | 4.2.1.11 | I6I73_03165 | -
PPC: Phosphoenolpyruvate carboxylase | CO2 + H2O + Phosphoenolpyruvate => H+ + Oxaloacetate + Phosphate | default | 4.1.1.31 | I6I73_05020 | -
MDH: Malate dehydrogenase | L-Malate + NAD+ <=> H+ + NADH + Oxaloacetate | default | 1.1.1.299, 1.1.1.37 | I6I73_08205 or I6I73_10645 | -
PGM: Phosphoglycerate mutase | D-Glycerate 2-phosphate <=> 3-Phospho-D-glycerate | default | 5.4.2.1, 5.4.2.11, 5.4.2.12 | I6I73_08710 or I6I73_10795 or I6I73_06030 or I6I73_06170 | -
PGCD: Phosphoglycerate dehydrogenase | 3-Phospho-D-glycerate + NAD+ => 3-Phosphohydroxypyruvate + H+ + NADH | default | 1.1.1.95 | I6I73_10755 or I6I73_02030 | -
PSERT: Phosphoserine transaminase | 3-Phosphohydroxypyruvate + L-Glutamate => 2-Oxoglutarate + O-Phospho-L-serine | default | 2.6.1.52 | I6I73_03835 | -
PSP_L: Phosphoserine phosphatase (L-serine) | H2O + O-Phospho-L-serine => Phosphate + L-Serine | default | 3.1.3.3 | I6I73_01545 or (I6I73_07645 and I6I73_06125 and I6I73_10030) | -
GHMT2r: Glycine hydroxymethyltransferase, reversible | L-Serine + 5,6,7,8-Tetrahydrofolate <=> Glycine + H2O + 5,10-Methylenetetrahydrofolate | default | 2.1.2.1 | I6I73_03085 | -

Genes: I6I73_09255, I6I73_06405, I6I73_02120, I6I73_11195, I6I73_03165, I6I73_09200, I6I73_05560, I6I73_02900, I6I73_02905, I6I73_03085, I6I73_11920, I6I73_10755, I6I73_08205, I6I73_10645, I6I73_02030, I6I73_08710, I6I73_10795, I6I73_06030, I6I73_06170, I6I73_05020, I6I73_03835, I6I73_01545, I6I73_07645, I6I73_06125, I6I73_10030, I6I73_09250